# vacuolar fusion protein CCZ1, animal type
KEGG ortholog K27045
Symbol: CCZ1

Pathways:
- Mitophagy - animal (map04137)
- Phagosome (map04145)

Functional classification:
- KEGG Orthology (KO) > Brite Hierarchies > Protein families: genetic information processing > Membrane trafficking
- Membrane trafficking > Endosome - Lysosome transport > Others > Others

Genes in model organisms:
- Homo sapiens (human): CCZ1B, CCZ1
- Mus musculus (house mouse): Ccz1
- Drosophila melanogaster (fruit fly): Ccz1
- Caenorhabditis elegans (nematode): ccz-1
- Arabidopsis thaliana (thale cress): AT1G16020, AT1G80910
- Rattus norvegicus (rat): Ccz1
- Danio rerio (zebrafish): ccz1
- Oryza sativa japonica (Japanese rice): CCZ1

Cross-references:
- GO: 0005085

References:
- van den Boomen DJH et al. A trimeric Rab7 GEF controls NPC1-dependent lysosomal cholesterol export. Nat Commun 11:5559 (2020) doi:10.1038/s41467-020-19032-0
